BRD7: innate immunity interactions
Curated in InnateDB. Organism: Homo sapiens.

BRD7 interacts with BRD2 (physical association). anti tag coimmunoprecipitation, PMID 16786191; affinity chromatography technology, PMID 16786191
BRD7 interacts with HIST2H2BE (physical association). pull down, PMID 12489984
BRD7 interacts with HIST3H3 (physical association). pull down, PMID 12489984
BRD7 interacts with IRF2 (physical association). two hybrid, PMID 11025449; pull down, PMID 11025449
BRD7 interacts with Ptpn13 (physical association). two hybrid, PMID 10526152; anti bait coimmunoprecipitation, kidney, PMID 10526152
BRD7 physically interacts with Mx1 (physical interaction). two hybrid, PMID 11716541
Dvl1 interacts with BRD7 (physical association). two hybrid, PMID 12941796; affinity chromatography technology, PMID 12941796
HIST1H2AH interacts with BRD7 (physical association). pull down, PMID 12489984
HIST1H3D interacts with BRD7 (physical association). anti tag coimmunoprecipitation, kidney, PMID 16265664; anti bait coimmunoprecipitation, kidney, PMID 16265664
HIST4H4 interacts with BRD7 (physical association). pull down, PMID 12489984
HNRNPUL1 interacts with BRD7 (physical association). two hybrid, PMID 12489984; pull down, PMID 12489984; anti bait coimmunoprecipitation, non-small cell lung cancer cell line, PMID 12489984; affinity chromatography technology, PMID 12489984